iNRG857_1313: Oxidative Phosphorylation
Organism: Escherichia coli O83:H1 str. NRG 857C
50 reactions and 94 genes.

- ADP [cytosol] + 4 H+ [periplasm] + Phosphate [cytosol] <=> ATP [cytosol] + H2O [cytosol] + 3 H+ [cytosol]. ATP synthase (four protons for one ATP) (periplasm) (EC 3.6.3.14), encoded by ((NRG857_18605 and NRG857_18610 and NRG857_18615) and (atpC and NRG857_18585 and NRG857_18590 and NRG857_18595 and NRG857_18600) and NRG857_18620) or ((NRG857_18605 and NRG857_18610 and NRG857_18615) and (atpC and NRG857_18585 and NRG857_18590 and NRG857_18595 and NRG857_18600)). MetaNetX MNXR96136.
- Gamma-butyrobetainyl-CoA + L-Carnitine <=> L-Carnitinyl-CoA + Gamma-butyrobetaine in the cytosol. Gamma-butyrobetainyl-CoA: carnitine CoA transferase (EC 2.8.3.21), encoded by NRG857_00200. Rhea 28420, 28418; KEGG R10644; MetaNetX MNXR96894.
- L-Carnitinyl-CoA <=> D-carnitinyl-CoA in the cytosol. Carnitine-CoA racemase (EC 5.1.1), encoded by NRG857_00190. Rhea 30541, 30542; MetaNetX MNXR96896.
- L-Carnitine + Crotonobetainyl-CoA <=> L-Carnitinyl-CoA + Crotonobetaine in the cytosol. Crotonobetainyl-CoA: carnitine CoA transferase (EC 2.8.3.21), encoded by NRG857_00200. Rhea 28527, 28529; KEGG R10643; MetaNetX MNXR96899.
- L-Carnitinyl-CoA <=> Crotonobetainyl-CoA + H2O in the cytosol. Carnityl-CoA dehydratse (EC 4.2.1.149), encoded by NRG857_00190. Rhea 28339, 28341; KEGG R10675; MetaNetX MNXR96900.
- ATP + CoA + Crotonobetaine => ADP + Crotonobetainyl-CoA + Phosphate in the cytosol. Crotonobetaine-CoA Ligase, encoded by caiC. Rhea 30081, 30079; MetaNetX MNXR96937.
- ATP + CoA + L-Carnitine => ADP + L-Carnitinyl-CoA + Phosphate in the cytosol. Carnitine-CoA Ligase, encoded by caiC. MetaNetX MNXR96895.
- ATP + CoA + D-Carnitine => ADP + D-carnitinyl-CoA + Phosphate in the cytosol. D-Carnitine-CoA Ligase, encoded by caiC. Rhea 30544, 30543; MetaNetX MNXR96901.
- 2 H+ [cytosol] + 0.5 O2 [cytosol] + Ubiquinol-8 [cytosol] => H2O [cytosol] + 2 H+ [periplasm] + Ubiquinone-8 [cytosol]. Cytochrome oxidase bd (ubiquinol-8: 2 protons) (periplasm), encoded by (NRG857_04450 and NRG857_04455) or (NRG857_03260 and NRG857_03265). MetaNetX MNXR97031.
- 4 H+ [cytosol] + 0.5 O2 [cytosol] + Ubiquinol-8 [cytosol] => H2O [cytosol] + 4 H+ [periplasm] + Ubiquinone-8 [cytosol]. Cytochrome oxidase bo3 (ubiquinol-8: 4 protons) (periplasm), encoded by NRG857_02020 and NRG857_02025 and NRG857_02030 and NRG857_02035. MetaNetX MNXR97036.
- Glycerol 3-phosphate + Ubiquinone-8 => Dihydroxyacetone phosphate + Ubiquinol-8 in the cytosol. Glycerol-3-phosphate dehydrogenase (ubiquinone-8), encoded by (glpA and NRG857_11365 and glpC) or glpD. Rhea 28753, 28752; MetaNetX MNXR99880.
- D-Glucose [periplasm] + H2O [periplasm] + Ubiquinone-8 [cytosol] => D-Gluconate [periplasm] + H+ [periplasm] + Ubiquinol-8 [cytosol]. Glucose dehydrogenase (ubiquinone-8 as acceptor) (periplasm), encoded by NRG857_00645 or NRG857_03765. MetaNetX MNXR100177.
- Formate [periplasm] + 2 H+ [cytosol] + Ubiquinone-8 [cytosol] => CO2 [periplasm] + H+ [periplasm] + Ubiquinol-8 [cytosol]. Formate dehydrogenase (quinone-8) (periplasm), encoded by (NRG857_19430 and NRG857_19435 and NRG857_07305) or (NRG857_07300 and NRG857_07310 and NRG857_07315). Rhea 29077, 29075; MetaNetX MNXR99478.
- Hydrogen [cytosol] + 2 H+ [cytosol] + Ubiquinone-8 [cytosol] => 2 H+ [periplasm] + Ubiquinol-8 [cytosol]. Hydrogenase (ubiquinone-8: 2 protons) (periplasm), encoded by (NRG857_04420 and NRG857_04425 and NRG857_04430) or (NRG857_14860 and NRG857_14865 and NRG857_14870 and NRG857_14875) or (NRG857_13310 and NRG857_13315 and NRG857_13320 and NRG857_13325 and NRG857_13330 and NRG857_13335). Rhea 29062, 29061; MetaNetX MNXR100753.
- L-Lactate + Ubiquinone-8 => Pyruvate + Ubiquinol-8 in the cytosol. L-Lactate dehydrogenase (ubiquinone) (EC 1.1.2.3), encoded by lldD or (NRG857_01475 and NRG857_01480 and NRG857_01485). MetaNetX MNXR101273.
- H2O + Pyruvate + Ubiquinone-8 => Acetate + CO2 + Ubiquinol-8 in the cytosol. Pyruvate oxidase, encoded by NRG857_03935. Rhea 29168, 29170; MetaNetX MNXR103067.
- D-Lactate + Ubiquinone-8 => Pyruvate + Ubiquinol-8 in the cytosol. D-lactate dehydrogenase, encoded by NRG857_10825. Rhea 29081, 29080; MetaNetX MNXR101039.
- H+ + NADH + Ubiquinone-8 => NAD+ + Ubiquinol-8 in the cytosol. NADH dehydrogenase (ubiquinone-8 ), encoded by NRG857_05350. Rhea 29109, 29107; MetaNetX MNXR101872.
- H+ + NADPH + Ubiquinone-8 => NADP+ + Ubiquinol-8 in the cytosol. NADPH Quinone Reductase (Ubiquinone-8), encoded by NRG857_15045. Rhea 29114, 29112; MetaNetX MNXR101891.
- NAD+ + NADPH => NADH + NADP+ in the cytosol. NAD transhydrogenase (EC 1.6.1.3, 1.6.1.2, 1.6.1.1), encoded by NRG857_19805 or (pntB and pntA). Rhea 11692, 11695; KEGG R00112; MetaNetX MNXR101898.
- 4 H+ [cytosol] + NADH [cytosol] + Ubiquinone-8 [cytosol] => 3 H+ [periplasm] + NAD+ [cytosol] + Ubiquinol-8 [cytosol]. NADH dehydrogenase (ubiquinone-8 & 3 protons) (periplasm) (EC 1.6.5.3), encoded by NRG857_11525 and NRG857_11530 and NRG857_11535 and NRG857_11540 and NRG857_11545 and NRG857_11550 and NRG857_11555 and NRG857_11560 and NRG857_11565 and NRG857_11570 and NRG857_11575 and NRG857_11580 and NRG857_11585. MetaNetX MNXR101864.
- 2 H+ [cytosol] + Nitrate [cytosol] + Ubiquinol-8 [cytosol] => H2O [cytosol] + 2 H+ [periplasm] + Nitrite [cytosol] + Ubiquinone-8 [cytosol]. Nitrate reductase (Ubiquinol-8) (periplasm), encoded by (NRG857_07270 and NRG857_07275 and NRG857_06275 and NRG857_06270) or (NRG857_06270 and NRG857_06275 and NRG857_06280 and NRG857_06285). Rhea 29149, 29148; MetaNetX MNXR101986.
- 5 H+ + 3 NADH + Nitrite => 2 H2O + 3 NAD+ + Ammonium in the cytosol. Nitrite Reductase (NADH) (EC 1.7.1.4, 1.7.1.15), encoded by NRG857_16685 and nirD. Rhea 24629, 24628; KEGG R00787; MetaNetX MNXR102062.
- ATP + Diphosphate <=> ADP + Inorganic triphosphate in the cytosol. Polyphosphate kinase, encoded by NRG857_12425.
- ATP + Phosphate <=> ADP + Diphosphate in the cytosol. Polyphosphate kinase, encoded by NRG857_12425.
- 2 O2 + Ubiquinol-8 => 2 H+ + 2 Superoxide anion + Ubiquinone-8 in the cytosol. Quinol monooxygenase (Ubiquinol-8), encoded by NRG857_15050. Rhea 29176, 29178; MetaNetX MNXR103392.
- Ubiquinone-8 + Succinate => Fumarate + Ubiquinol-8 in the cytosol. Succinate dehydrogenase (irreversible), encoded by sdhC and sdhD and sdhA and sdhB. Rhea 29190, 29189; MetaNetX MNXR99641.
- 2 H+ [periplasm] + NADH [cytosol] + NADP+ [cytosol] => 2 H+ [cytosol] + NAD+ [cytosol] + NADPH [cytosol]. NAD(P) transhydrogenase (periplasm) (EC 1.6.1.1), encoded by pntB and pntA. MetaNetX MNXR104805.
- H+ + NADPH + Oxidized thioredoxin => NADP+ + Reduced thioredoxin in the cytosol. Thioredoxin reductase (NADPH) (EC 1.8.1.9, 1.6.4.5), encoded by (trxA and NRG857_04050) or (NRG857_04050 and NRG857_12825). KEGG R02016; MetaNetX MNXR104766.
- 2 H+ [cytosol] + Menaquinol 8 [cytosol] + 0.5 O2 [cytosol] => H2O [cytosol] + 2 H+ [periplasm] + Menaquinone 8 [cytosol]. Cytochrome oxidase bd (menaquinol-8: 2 protons) (periplasm), encoded by NRG857_04450 and NRG857_04455. MetaNetX MNXR97032.
- Glycerol 3-phosphate + Menaquinone 8 => Dihydroxyacetone phosphate + Menaquinol 8 in the cytosol. Glycerol-3-phosphate dehydrogenase (menaquinone-8), encoded by glpA and NRG857_11365 and glpC. Rhea 29223, 29226; MetaNetX MNXR99881.
- Dimethyl sulfoxide + Menaquinol 8 => Dimethyl sulfide + H2O + Menaquinone 8 in the cytosol. Dimethyl sulfoxide reductase (Menaquinol 8), encoded by NRG857_07945 and NRG857_07950 and NRG857_07960 and NRG857_07965. Rhea 29206, 29203; MetaNetX MNXR97529.
- Formate [periplasm] + 2 H+ [cytosol] + Menaquinone 8 [cytosol] => CO2 [periplasm] + H+ [periplasm] + Menaquinol 8 [cytosol]. Formate Dehydrogenase (menaquinone-8) (periplasm), encoded by (NRG857_07300 and NRG857_07310 and NRG857_07315) or (NRG857_19430 and NRG857_19435 and NRG857_07305). MetaNetX MNXR99480.
- Dimethyl sulfoxide [periplasm] + Menaquinol 8 [cytosol] => Dimethyl sulfide [periplasm] + H2O [periplasm] + Menaquinone 8 [cytosol]. Dimethyl sulfoxide reductase (Menaquinol 8) (periplasm), encoded by NRG857_09385 and NRG857_09390. MetaNetX MNXR97530.
- Hydrogen [cytosol] + 2 H+ [cytosol] + Menaquinone 8 [cytosol] => 2 H+ [periplasm] + Menaquinol 8 [cytosol]. Hydrogenase (menaquinone8: 2 protons) (periplasm), encoded by (NRG857_04420 and NRG857_04425 and NRG857_04430) or (NRG857_14860 and NRG857_14865 and NRG857_14870 and NRG857_14875). Rhea 29052, 29051; MetaNetX MNXR100754.
- 2 H+ [cytosol] + Menaquinol 8 [cytosol] + Nitrate [cytosol] => H2O [cytosol] + 2 H+ [periplasm] + Menaquinone 8 [cytosol] + Nitrite [cytosol]. Nitrate reductase (Menaquinol-8) (periplasm), encoded by (NRG857_07270 and NRG857_07275 and NRG857_06275 and NRG857_06270) or (NRG857_06270 and NRG857_06275 and NRG857_06280 and NRG857_06285). Rhea 29141, 29142; MetaNetX MNXR101988.
- L-Lactate + Menaquinone 8 => Menaquinol 8 + Pyruvate in the cytosol. L-Lactate dehydrogenase (menaquinone) (EC 1.1.2.3), encoded by lldD or (NRG857_01475 and NRG857_01480 and NRG857_01485). MetaNetX MNXR101275.
- Menaquinol 8 + 2 O2 => 2 H+ + Menaquinone 8 + 2 Superoxide anion in the cytosol. Quinol monooxygenase (menaquinol 8), encoded by NRG857_15050. Rhea 29186, 29184; MetaNetX MNXR103393.
- H+ + Menaquinone 8 + NADPH => Menaquinol 8 + NADP+ in the cytosol. NADPH Quinone Reductase (Menaquinone-8), encoded by NRG857_15045. Rhea 29116, 29115; MetaNetX MNXR101892.
- H+ + Menaquinol 8 + Trimethylamine N-oxide => H2O + Menaquinone 8 + Trimethylamine in the cytosol. Trimethylamine N-oxide reductase (menaquinol 8), encoded by NRG857_07945 and NRG857_07950 and NRG857_07960 and NRG857_07965. Rhea 29281, 29282; MetaNetX MNXR104878.
- H+ + Menaquinone 8 + NADH => Menaquinol 8 + NAD+ in the cytosol. NADH dehydrogenase (menaquinone-8 & 0 protons), encoded by NRG857_05350. Rhea 29243, 29246; MetaNetX MNXR101863.
- H+ [periplasm] + Menaquinol 8 [cytosol] + Trimethylamine N-oxide [periplasm] => H2O [periplasm] + Menaquinone 8 [cytosol] + Trimethylamine [periplasm]. Trimethylamine N-oxide reductase (menaquinol 8) (periplasm), encoded by (NRG857_04835 and NRG857_04840) or (NRG857_09385 and NRG857_09390). MetaNetX MNXR104879.
- 4 H+ [cytosol] + Menaquinone 8 [cytosol] + NADH [cytosol] => 3 H+ [periplasm] + Menaquinol 8 [cytosol] + NAD+ [cytosol]. NADH dehydrogenase (menaquinone-8 & 3 protons) (periplasm) (EC 1.6.5.3), encoded by NRG857_11525 and NRG857_11530 and NRG857_11535 and NRG857_11540 and NRG857_11545 and NRG857_11550 and NRG857_11555 and NRG857_11560 and NRG857_11565 and NRG857_11570 and NRG857_11575 and NRG857_11580 and NRG857_11585. MetaNetX MNXR101865.
- 2-Demethylmenaquinol 8 [cytosol] + Dimethyl sulfoxide [periplasm] => 2-Demethylmenaquinone 8 [cytosol] + Dimethyl sulfide [periplasm] + H2O [periplasm]. Dimethyl sulfoxide reductase (Demethylmenaquinol 8) (periplasm), encoded by NRG857_09385 and NRG857_09390. MetaNetX MNXR97532.
- 2-Demethylmenaquinone 8 + Glycerol 3-phosphate => 2-Demethylmenaquinol 8 + Dihydroxyacetone phosphate in the cytosol. Glycerol-3-phosphate dehydrogenase (demethylmenaquinone-8) (EC 1.1.99.5), encoded by glpA and NRG857_11365 and glpC. MetaNetX MNXR99882.
- 2-Demethylmenaquinol 8 [cytosol] + H+ [periplasm] + Trimethylamine N-oxide [periplasm] => 2-Demethylmenaquinone 8 [cytosol] + H2O [periplasm] + Trimethylamine [periplasm]. Trimethylamine N-oxide reductase (demethylmenaquinol 8) (periplasm), encoded by (NRG857_04835 and NRG857_04840) or (NRG857_09385 and NRG857_09390). MetaNetX MNXR104881.
- 2-Demethylmenaquinone 8 [cytosol] + Hydrogen [cytosol] + 2 H+ [cytosol] => 2-Demethylmenaquinol 8 [cytosol] + 2 H+ [periplasm]. Hydrogenase (Demethylmenaquinone-8: 2 protons) (periplasm) (EC 1.18.99.1), encoded by (NRG857_04420 and NRG857_04425 and NRG857_04430) or (NRG857_14860 and NRG857_14865 and NRG857_14870 and NRG857_14875). MetaNetX MNXR100755.
- 2-Demethylmenaquinone 8 [cytosol] + 4 H+ [cytosol] + NADH [cytosol] => 2-Demethylmenaquinol 8 [cytosol] + 3 H+ [periplasm] + NAD+ [cytosol]. NADH dehydrogenase (demethylmenaquinone-8 & 3 protons) (periplasm) (EC 1.6.5.3), encoded by NRG857_11525 and NRG857_11530 and NRG857_11535 and NRG857_11540 and NRG857_11545 and NRG857_11550 and NRG857_11555 and NRG857_11560 and NRG857_11565 and NRG857_11570 and NRG857_11575 and NRG857_11580 and NRG857_11585. MetaNetX MNXR101866.
- 2-Demethylmenaquinone 8 + H+ + NADH => 2-Demethylmenaquinol 8 + NAD+ in the cytosol. NADH dehydrogenase (demethylmenaquinone-8 & 0 protons), encoded by NRG857_05350. Rhea 30509, 30510; MetaNetX MNXR101876.
- 2-Demethylmenaquinone 8 + H+ + NADPH => 2-Demethylmenaquinol 8 + NADP+ in the cytosol. NADPH Quinone Reductase (2-Demethylmenaquinone-8), encoded by NRG857_15045. Rhea 30511, 30513; MetaNetX MNXR101893.

Genes: NRG857_18605, NRG857_18610, NRG857_18615, atpC, NRG857_18585, NRG857_18590, NRG857_18595, NRG857_18600, NRG857_18620, NRG857_00200, caiC, NRG857_00190, NRG857_04450, NRG857_04455, NRG857_03260, NRG857_03265, NRG857_02020, NRG857_02025, NRG857_02030, NRG857_02035, NRG857_07945, NRG857_07950, NRG857_07960, NRG857_07965, NRG857_09385, NRG857_09390, glpA, NRG857_11365, glpC, glpD, NRG857_00645, NRG857_03765, NRG857_19430, NRG857_19435, NRG857_07305, NRG857_07300, NRG857_07310, NRG857_07315, NRG857_04420, NRG857_04425, NRG857_04430, NRG857_14860, NRG857_14865, NRG857_14870, NRG857_14875, NRG857_13310, NRG857_13315, NRG857_13320, NRG857_13325, NRG857_13330, NRG857_13335, lldD, NRG857_01475, NRG857_01480, NRG857_01485, NRG857_10825, NRG857_11525, NRG857_11530, NRG857_11535, NRG857_11540, NRG857_11545, NRG857_11550, NRG857_11555, NRG857_11560, NRG857_11565, NRG857_11570, NRG857_11575, NRG857_11580, NRG857_11585, NRG857_05350, NRG857_15045, NRG857_19805, pntB, pntA, NRG857_07270, NRG857_07275, NRG857_06275, NRG857_06270, NRG857_06280, NRG857_06285, NRG857_16685, nirD, NRG857_03935, NRG857_12425, NRG857_15050, sdhC, sdhD, sdhA, sdhB, NRG857_04835, NRG857_04840, trxA, NRG857_04050, NRG857_12825